KIR
Organism: Homo sapiens
Source: ICELLNET complex, subfamily

Members (20):
HLA-A, HLA-B, HLA-C, HLA-F, HLA-G, KIR2DL1, KIR2DL2, KIR2DL3, KIR2DL4, KIR2DL5A, KIR2DL5B, KIR2DS1, KIR2DS2, KIR2DS4, KIR3DL1, KIR3DL2, KIR3DL3, KIR3DS1, PVR, TAFA2